Al-Gazali-Bakalinova syndrome
KEGG disease H03078
Category: Congenital malformation

Al-Gazali-Bakalinova syndrome (AGBK) is an autosomal recessive syndrome characterized by macrocephaly, multiple epiphyseal dysplasia, and a distinctive facial appearance. It has been reported that mutations in KIF7 cause this syndrome. KIF7 is a regulator of Hedgehog signaling.

[Genes]
KIF7 (kinesin family member 7)

[Classification]
Human diseases in ICD-11 classification > 20 Developmental anomalies > Multiple developmental anomalies or syndromes > LD24  Syndromes with skeletal anomalies as a major feature

[Cross-references]
ICD-11: LD24.61
OMIM: 607131

[References]
Ali BR et al. A mutation in KIF7 is responsible for the autosomal recessive syndrome of macrocephaly, multiple epiphyseal dysplasia and distinctive facial appearance. Orphanet J Rare Dis 7:27 (2012) doi:10.1186/1750-1172-7-27
al-Gazali LI and Bakalinova D. Autosomal recessive syndrome of macrocephaly, multiple epiphyseal dysplasia and distinctive facial appearance. Clin Dysmorphol 7:177-84 (1998) PMID:9689990
